Cell division protein kinase 5 (gene CDK5, UniProt Q02399, BMDBP01193)

Organism: Bos taurus
Type: enzyme
EC: 2.7.11.1
General function: Involved in acetylcholine receptor activator activity
Specific function: Proline-directed serine/threonine-protein kinase essential for neuronal cell cycle arrest and differentiation and may be involved in apoptotic cell death in neuronal diseases by triggering abortive cell cycle re-entry. Interacts with D1 and D3-type G1 cyclins. Phosphorylates SRC, NOS3, VIM/vimentin, p35/CDK5R1, MEF2A, SIPA1L1, SH3GLB1, PXN, PAK1, MCAM/MUC18, SEPT5, SYN1, DNM1, AMPH, SYNJ1, CDK16, RAC1, RHOA, CDC42, TONEBP/NFAT5, MAPT/TAU, MAP1B, histone H1, p53/TP53, HDAC1, APEX1, PTK2/FAK1, huntingtin/HTT, ATM, MAP2, NEFH and NEFM. Regulates several neuronal development and physiological processes including neuronal survival, migration and differentiation, axonal and neurite growth, synaptogenesis, oligodendrocyte differentiation, synaptic plasticity and neurotransmission, by phosphorylating key proteins. Activated by interaction with CDK5R1 (p35) and CDK5R2 (p39), especially in post-mitotic neurons, and promotes CDK5R1 (p35) expression in an autostimulation loop. Phosphorylates many downstream substrates such as Rho and Ras family small GTPases (e.g. PAK1, RAC1, RHOA, CDC42) or microtubule-binding proteins (e.g. MAPT/TAU, MAP2, MAP1B), and modulates actin dynamics to regulate neurite growth and/or spine morphogenesis. Phosphorylates also exocytosis associated proteins such as MCAM/MUC18, SEPT5, SYN1, and CDK16/PCTAIRE1 as well as endocytosis associated proteins such as DNM1, AMPH and SYNJ1 at synaptic terminals. In the mature central nervous system (CNS), regulates neurotransmitter movements by phosphorylating substrates associated with neurotransmitter release and synapse plasticity; synaptic vesicle exocytosis, vesicles fusion with the presynaptic membrane, and endocytosis. Promotes cell survival by activating anti-apoptotic proteins BCL2 and STAT3, and negatively regulating of JNK3/MAPK10 activity. Phosphorylation of p53/TP53 in response to genotoxic and oxidative stresses enhances its stabilization by preventing ubiquitin ligase-mediated proteasomal degradation, and induces transactivation of p53/TP53 target genes, thus regulating apoptosis. Phosphorylation of p35/CDK5R1 enhances its stabilization by preventing calpain-mediated proteolysis producing p25/CDK5R1 and avoiding ubiquitin ligase-mediated proteasomal degradation. During aberrant cell-cycle activity and DNA damage, p25/CDK5 activity elicits cell-cycle activity and double-strand DNA breaks that precedes neuronal death by deregulating HDAC1. DNA damage triggered phosphorylation of huntingtin/HTT in nuclei of neurons protects neurons against polyglutamine expansion as well as DNA damage mediated toxicity. Phosphorylation of PXN reduces its interaction with PTK2/FAK1 in matrix-cell focal adhesions (MCFA) during oligodendrocytes (OLs) differentiation. Negative regulator of Wnt/beta-catenin signaling pathway. Activator of the GAIT (IFN-gamma-activated inhibitor of translation) pathway, which suppresses expression of a post-transcriptional regulon of proinflammatory genes in myeloid cells; phosphorylates the linker domain of glutamyl-prolyl tRNA synthetase (EPRS) in a IFN-gamma-dependent manner, the initial event in assembly of the GAIT complex. Phosphorylation of SH3GLB1 is required for autophagy induction in starved neurons. Phosphorylation of TONEBP/NFAT5 in response to osmotic stress mediates its rapid nuclear localization. MEF2 is inactivated by phosphorylation in nucleus in response to neurotoxin, thus leading to neuronal apoptosis. APEX1 AP-endodeoxyribonuclease is repressed by phosphorylation, resulting in accumulation of DNA damage and contributing to neuronal death. NOS3 phosphorylation down regulates NOS3-derived nitrite (NO) levels. SRC phosphorylation mediates its ubiquitin-dependent degradation and thus leads to cytoskeletal reorganization. May regulate endothelial cell migration and angiogenesis via the modulation of lamellipodia formation. Involved in dendritic spine morphogenesis by mediating the EFNA1-EPHA4 signaling. The complex p35/CDK5 participates in the regulation of the circadian clock by modulating the function of CLOCK protein: phosphorylates CLOCK at 'Thr-451' and 'Thr-461' and regulates the transcriptional activity of the CLOCK-ARNTL/BMAL1 heterodimer in association with altered stability and subcellular distribution (By similarity).

Associated metabolites:
ADP